ethanol degradation I

Organisms with evidence: Arabidopsis thaliana
Source: PlantCyc 17.0

Steps:
1. ethanol + NAD+ <=> acetaldehyde + NADH + H+ (EC 1.1.1.1; ALCOHOL-DEHYDROG-RXN)
   enzyme: alcohol dehydrogenase [Arabidopsis thaliana], encoded by ADH (AT1G77120); evidence: PMID 2277648
   enzyme: alcohol dehydrogenase [Pisum sativum], encoded by adh; evidence: PMID 3309331. Note: A cDNA clone was isolated from anaerobically treated pisum sativum cv greenfest cells. The cDNA encoded a gene that was homologous with maize adh1 and adh2. A fusion product of a short stretch of the promoter with a reporter gene was introduced by electroporation into nicotiana plumbaginifolia. Incubation of the transfected protoplasts under anaerobic conditions resulted in increase of transient expression of the gene.
   enzyme: alcohol dehydrogenase [Zea mays], encoded by ADH1; evidence: PMID 16593188, 6328449. Note: A cDNA clone was isolated from anaerobically treated roots of maize seedlings. The cDNA encoded one of two alcohol dehydrogenase (ADH1) from the maize genome sequence. Maize ADH1 amino acid sequence is 50% homologous to that of horse liver ADH but is only 20% homologous to yeast ADH.
   enzyme: alcohol dehydrogenase [Nicotiana tabacum], encoded by ADH2; evidence: PMID 15821883. Note: The Nicotiana tabacum ADH2 gene encodes a protein with dual activities: an UDP-glucose dehydrogenase and an alcohol dehydrogenase activity. The enzyme was both purified from 3 day-old xylogenic cultured tobacco cells and as a recombinant protein expressed in E.coli. The enzyme was shown to require NAD+ both in the presence of UDP-glucose and ethanol. The enzyme has a pI of 6.2.
   enzyme: alcohol dehydrogenase [Solanum tuberosum], encoded by ADH1; evidence: PMID 2102855. Note: A cDNA clone was isolated from solanum tuber tissues that were treated with stress such as arachidonic acid or anaerobiosis. The cDNA encoded a sequence which shared identity with alcohol dehydrogenase and the gene was named ADH1. When recombinantly expressed in E.coli and functionally characterized, its actvity as an adh was confirmed. The transcripts accumulated in stressed tissues like the stem and leaves.
   enzyme: alcohol dehydrogenase [Chlamydomonas reinhardtii], encoded by ADH1 (Cre20.g758200.t1.1); located in chloroplast; evidence: PMID 17932292, 14756315. Note: ADH1 encodes a dual function alcohol dehydrogenase / acetaldehyde dehydrogenase. It appears to be active under anoxic conditions and participates in two different anaerobic ethanol production pathways in Chlamydomonas.
   enzyme: alcohol dehydrogenase [Glycine max], gene not recorded; inhibited by pyrazole. Note: The dimeric alcohol dehydrogenase (ADH) is involved in the conversion of aldehyde to ethanol. It is involved in the second step on conversion of pyruvate to ethanol, a conversion that provides NAD+ to maintain glycolysis under anaerobic conditions. In plants such as maize, tomato and barley, ADH synthesis is induced by anoxia during flooding. Soybean ADH was purified to homogeneity from soya embryos. A variety of substrates were tested: both n- and iso- C2 to C8 aliphatic alcohols were viable substrates (although the enzyme activity diminished with increased chain length after C5), small unsaturated alcohols such as allyl alcohol were also good substrates. The enzyme was not active with aromatic alcohols and methanol. The 2D gel analysis showed that the homogenous preparation of the enzyme in fact contained four isoforms of the 37kDa ADH monomers with distinct isoelectric points. This result corroborates the observed unusual biphasic kinetics of the ADH preparation for NAD+ (Kms of 9 and 71 μM).
2. acetaldehyde + coenzyme A + NAD+ <=> acetyl-CoA + NADH + H+ (EC 1.2.1.10; ACETALD-DEHYDROG-RXN)
   enzyme: acetaldehyde dehydrogenase [Chlamydomonas reinhardtii], encoded by ADH1 (Cre20.g758200.t1.1); located in chloroplast; evidence: PMID 17932292, 14756315. Note: ADH1 encodes a dual function alcohol dehydrogenase / acetaldehyde dehydrogenase. It appears to be active under anoxic conditions and participates in two different anaerobic ethanol production pathways in Chlamydomonas.

Genes (4): ADH, adh, ADH1, ADH2

Identifier: ETOH-ACETYLCOA-ANA-PWY
Pathway class: Ethanol Degradation
References: PMID 12000680, 15215500

Summary:
Notes on this pathway in Arabidopsis,: The existence of this pathway remains uncertain. Organisms can use ethanol as a carbon source. Ethanol is oxidized to acetate through acetaldehyde by alcohol dehydrogenase (ADH) and acetaldehyde dehydrogenase (ALDH) [PMID 15215500]. From our literature searches, it is unclear whether acetaldehyde is converted into acetate, acetyl-CoA, both or neither, and we have failed to find reports of enzymes able to catalyze those activities in Arabidopsis, therefore, until additional evidence becomes available, this pathway will remain 'computational'. Note that both ethanol and acetaldehyde have deleterious effects on Arabidopsis growth [PMID 15215500, 15215505].
